Pathway figure: The proposed biosynthetic pathway for the synthesis of cmo5U and mcmo5U
Paper: The wobble hypothesis revisited: Uridine-5-oxyacetic acid is critical for reading of G-ending codons. S. Joakim Näsvall, et al. RNA. 2007 Dec;13(12):2151-2164. PMC2080601, F2

Caption: The proposed biosynthetic pathway for the synthesis of cmo5U and mcmo5U. (Gray arrows) Indicate the link between chorismic acid (or an unknown derivative of it) and different steps in the synthesis of cmo5U according to . (U) Uridine; (ho5U) 5-hydroxyuridine; (mo5U) 5-methoxyuridine; (cmo5U) uridine-5-oxyacetic acid; (mcmo5U) uridine-5-oxyacetic acid methyl ester. (Adapted from and reprinted with permission from the RNA Society ©2004.)
